AGTRAP (angiotensin II receptor-associated protein)
Signalling relations curated in SPIKE. Organism: Homo sapiens.

Interacts with: PBX3 (IP) [PMID 16189514]; AGTRAP (Y2H) [PMID 16189514]; AGTRAP (Y2H) [PMID 16189514]; PITPNC1 (IP) [PMID 16189514]